Regulon: T-box(Pro) regulon
Species: Lactobacillus casei ATCC 334
Database: RegPrecise 3
Biological process: Amino acid metabolism
Effector: Pro-tRNA
Regulator family: RF00230
Regulog: T-box(Pro) - Lactobacillaceae
Regulator type: RNA regulatory element
Size: 2 genes in 1 operons
Method: comparative genomics reconstruction; positions are relative to the first gene's start codon

Regulated operons:
- proB-proA. Element: TACAATTCACTTCAT... at -240 (score 40.2). Genes: proB (LSEI_2358): Glutamate 5-kinase (EC 2.7.2.11); proA (LSEI_2357): Gamma-glutamyl phosphate reductase (EC 1.2.1.41).
